Organism: Escherichia coli O81 (strain ED1a)

Sub-pathway: L-tryptophan from chorismate
Step 5 of 5: Tryptophan synthase alpha chain, gene trpA (ECED1_1467), UniProt B7MU99, EC 4.2.1.20
  (1S,2R)-1-C-(indol-3-yl)glycerol 3-phosphate + L-serine = D-glyceraldehyde 3-phosphate + L-tryptophan + H2O [RHEA:10532]
  Function: The alpha subunit is responsible for the aldol cleavage of indoleglycerol phosphate to indole and glyceraldehyde 3-phosphate.
  Evidence for the pathway: by sequence model
Step 5 of 5: Tryptophan synthase beta chain, gene trpB (ECED1_1468), UniProt B7MUA0, EC 4.2.1.20
  (1S,2R)-1-C-(indol-3-yl)glycerol 3-phosphate + L-serine = D-glyceraldehyde 3-phosphate + L-tryptophan + H2O [RHEA:10532]
  Cofactors: pyridoxal 5'-phosphate
  Function: The beta subunit is responsible for the synthesis of L-tryptophan from indole and L-serine.
  Evidence for the pathway: by sequence model

Pathway: L-tryptophan biosynthesis (amino-acid biosynthesis) in Escherichia coli O81 (strain ED1a).
